D-2-Aminohexano-6-lactam
KEGG compound C05328
Also called: (R)-2-Aminohexano-6-lactam

## Properties
  Formula: C6H12N2O
  Exact mass: 128.0950
  Mol weight: 128.17

## Reactions
  L-Lysine 1,6-lactam <=> D-2-Aminohexano-6-lactam (R04736, EC 5.1.1.15)

## Cross-references
  PubChem: 7708
  ChEBI: 29090
  PDB-CCD: 7F4[PDBj]
  J-GLOBAL: J207.956I
